Reaction catalysed:
- trans-resveratrol + 2 S-adenosyl-L-methionine = pterostilbene + 2 S-adenosyl-L-homocysteine + 2 H(+)
Rhea reactions: trans-resveratrol + 2 S-adenosyl-L-methionine = pterostilbene + 2 S-adenosyl-L-homocysteine + 2 H(+) (RHEA:32103)

Swiss-Prot proteins (1 in 1 organisms):
- Vitis vinifera (Grape): ROMT (B6VJS4)

This is EC 2.1.1.240, trans-resveratrol di-O-methyltransferase.
Other names: pterostilbene synthase; resveratrol O-methyltransferase
Class: Transferases (EC 2.-.-.-) > Transferring one-carbon groups (EC 2.1.-.-) > Methyltransferases (EC 2.1.1.-)
Comments:
- The enzyme catalyzes the biosynthesis of pterostilbene from resveratrol.
